sulfoquinovose degradation V

Organisms with evidence: Herbaspirillum seropedicae, Escherichia coli str. K-12 substr. MG1655, Bilophila wadsworthia
Source: MetaCyc
The source copy stores no step order; order and directions below are inferred from shared metabolites.

Identifier: PWY-8349
Pathway class: Sulfoquinovose Degradation
Expected taxonomic range: Thermotogae; Spirochaetia; Tenericutes; Bacillota
Key reactions: 4-deoxy-4-sulfo-D-erythrose isomerase; 4-deoxy-4-sulfo-D-erythrulose transketolase

Reactions in order:
1. 6-sulfo-α-D-quinovose <=> 6-sulfo-β-D-quinovose (EC 5.1.3.43; RXN-20061)
   enzyme: sulfoquinovose mutarotase, gene not recorded
   enzyme: sulfoquinovose mutarotase [Herbaspirillum seropedicae], encoded by Hsc_3767
2. 6-sulfo-β-D-quinovose => 6-deoxy-6-sulfo-D-fructose (EC 5.3.1.31; RXN-15296)
   enzyme: sulfoquinovose isomerase [Escherichia coli], encoded by yihS (b3880); located in cytosol
3. 6-deoxy-6-sulfo-D-fructose + D-glyceraldehyde 3-phosphate => D-xylulose 5-phosphate + 4-deoxy-4-sulfo-D-erythrose (EC 2.2.1.15; RXN-22969)
   enzyme: 6-deoxy-6-sulfo-D-fructose transketolase, gene not recorded
4. 4-deoxy-4-sulfo-D-erythrose => 4-deoxy-4-sulfo-D-erythrulose (EC 5.3.1.37; RXN-22971)
   enzyme: 4-deoxy-4-sulfo-D-erythrose isomerase, gene not recorded
5. 4-deoxy-4-sulfo-D-erythrulose + D-glyceraldehyde 3-phosphate => D-xylulose 5-phosphate + sulfoacetaldehyde (EC 2.2.1.15; RXN-22970)
   enzyme: 4-deoxy-4-sulfo-D-erythrulose transketolase, gene not recorded
6. sulfoacetaldehyde + NADH + H+ => isethionate + NAD+ (EC 1.1.1.433; RXN-20701)
   enzyme: sulfoacetaldehyde reductase [Bilophila wadsworthia], encoded by islA (HMPREF0179_02714)
7. isethionate => isethionate [out] (TRANS-RXN-511)
   enzyme: isethionate exporter, gene not recorded

Genes (3): Hsc_3767, yihS, islA
